Organism: Pyrobaculum arsenaticum (strain DSM 13514 / JCM 11321 / PZ6)

Sub-pathway: UDP from UMP (UMPK route)
Step 1 of 1: Uridylate kinase, gene pyrH (Pars_1665), UniProt A4WLE9, EC 2.7.4.22
  UMP + ATP = UDP + ADP [RHEA:24400]
  Regulation: Inhibited by UTP.
  Location: Cytoplasm
  Evidence for the pathway: by sequence model

Pathway: CTP biosynthesis via de novo pathway (pyrimidine metabolism) in Pyrobaculum arsenaticum (strain DSM 13514 / JCM 11321 / PZ6).
